Calcium
Didelphidae, Comparative Toxicogenomics Database, MeSH D002118

Calcium results in increased phosphorylation of protein:
- AKT1, GSK3B, MAPK1, MAPK3 (PMID 15800129)
